Automatic matches of the figure's words to Homo sapiens gene names (unchecked): NDUFA13, FOXD2-AS1, DKK1

Caption: The specific mechanism of lncRNAs and the Wnt/β-catenin pathway in the proliferation, invasion and migration processes of HCC. LncRNA DSCR8 could sponge miR-485-5p to trigger Wnt/β-catenin signaling. Silencing of lncRNA ANRIL could block the progression of HCC by downregulating miRNA-191 to inhibit Wnt/β-catenin. Knockdown of lncRNA FOXD2-AS1 exerts a suppressive effect on the development of HCC via the inhibition of Wnt/β-catenin. Upregulation of CASC2c attenuates the activation of Wnt/β-catenin.
Paper: Roles of lncRNAs Mediating Wnt/β-Catenin Signaling in HCC. Yating Xu, et al. Front Oncol. 2022;12:831366. PMC8959654, F3
Pathway figure: LncRNAs Mediating Wnt/Beta-Catenin Signaling in HCC
